Pathway figure: Effects of MG infection on lung in chickens
Paper: Arbutin improves lung injury in chicks induced by Mycoplasma gallisepticum infection. Zhiling Wan, et al. Poult Sci. 2025 Oct;104(10). PMC12271861, F8
Possible Homo sapiens genes, matched automatically to the figure's text: FADD, BCL2, BAX, NLRP3

Caption: Schematic diagram of effects of MG infection on lung in chickens. MG infection activates NF-κB/NLRP3 signaling pathways, promoting the release of inflammatory factors. This figure was drawn by Figdraw
